# Cervical carcinoma cell lines
Organism: Homo sapiens
Source: UniProt tissue, tissue

Members (2):
- RUBCNL, ZBTB7C